A compound

[Properties]
- Formula: C20H21NO3S
- Exact mass: 355.1242
- Mol weight: 355.4506

[Pathways]
- Peroxisome proliferator-activated receptor (PPAR) agonists (map07222)

The compound described above: AL-321
KEGG compound C17303
Also called: 5-(4-(2-Methyl-2-phenylpropoxy)benzyl)thiazolidine-2,4-dione

[Cross-references]
- CAS: 74772-68-2
- PubChem: 96023684
- ChEBI: 81004
- NIKKAJI: J1.240.781E
